Curated chemical-gene interactions, Comparative Toxicogenomics Database
Organism: Rattus norvegicus

The compound results in increased activity of protein:
- Chrna7 (PMID 17241116)

Compound: nornicotine (MeSH C005311)
